A mathematical model (Homo sapiens)

Compartments: tme (size 1) NCIT:C94498

Species
- G: initial 0.99; CL:0000125. glial cell
- C: initial 0.01; BTO:0000526. glioma cell
- N: initial 0.99; CL:0000540. neuron cell
- Q: initial 0; NCIT:C15632. chemotherapy drug

Reactions
1. gc growth: (nothing) => G
   rate = tme * logistic(o1, G)
   GO:0014009, GO:0008283
2. gc death: G => (nothing)
   modifier: C (raises the rate)
   rate = tme * death(b1, G, C)
   GO:0008219
3. gc killing: G => (nothing)
   modifier: Q (raises the rate)
   rate = tme * kill(p1, G, Q, a1)
   GO:0008219
4. cc growth: (nothing) => C
   rate = tme * logistic(o2, C)
   GO:0008283
5. cc death: C => (nothing)
   modifier: G (raises the rate)
   rate = tme * death(b2, C, G)
   GO:0008219
6. cc killing: C => (nothing)
   modifier: Q (raises the rate)
   rate = tme * kill(p2, C, Q, a2)
   GO:0008219
7. n increase: (nothing) => N
   modifier: G
   rate = tme * n(a, gg, H, N)
   GO:0008283
8. n killing: N => (nothing)
   modifier: Q (raises the rate)
   rate = tme * kill(p3, N, Q, a3)
   GO:0008219
9. chemotherapy: (nothing) => Q
   rate = tme * Constant_flux__irreversible(fi)
   NCIT:C15632
10. drug decay: Q => (nothing)
   rate = tme * zeta * Q

Rules and equations
- gg = rateOf(G)
- H = {0 if -gg < 0; otherwise {1 if -gg > 0; otherwise 0.5}}

Functions
- death(beta, sub, mod) = beta * sub * mod
- logistic(o, cell) = o * cell * (1 - cell)
- n(a, gg, H, N) = a * gg * H * N
- Constant_flux__irreversible(v) = v
- kill(p, sub, Q, a) = p * sub * Q / (a + sub)

Parameters
o1 = 0.0068 1/d; b1 = 0.018 1/d; p1 = 4.7e-08 1/d; a1 = 1 1; o2 = 0.012 1/d; b2 = 0.0018 1/d; p2 = 4.7e-05 1/d; a2 = 1 1; a = 2 1; p3 = 4.7e-08 1/d; a3 = 1 1; fi = 100 1/d
zeta = 0.2 1/d

This is Iarosz2015 - brain tumor (BioModels BIOMD0000000775).

Organism: Homo sapiens
Publication: PMID 25596516
Annotated as: GO:0002418, EFO:0003833, NCIT:C15632

The paper describes a model of brain tumor. Created by COPASI 4.25 (Build 207)
This model is described in the article: Mathematical model of brain tumour with glia-neuron interactions and chemotherapy treatment Kelly C. Iarosz, Fernando S. Borges, Antonio M. Batista, Murilo S. Baptista, Regiane A. N. Siqueira, Ricardo L. Viana, Sergio R. Lopes
Abstract:
In recent years, it became clear that a better understanding of the interactions among the main elements involved in the cancer network is necessary for the treatment of cancer and the suppression of cancer growth. In this work we propose a system of coupled differential equations that model brain tumour under treatment by chemotherapy, which considers interactions among the glial cells, the glioma, the neurons, and the chemotherapeutic agents. We study the conditions for the glioma growth to be eliminated, and identify values of the parameters for which the inhibition of the glioma growth is obtained with a minimal loss of healthy cells.